Text mining of the figure suggests these Homo sapiens genes: PTPRO, PTPRG, DROSHA, ADAR, XIAP, CTSA, CTSB, PICALM, MTOR, MCC, APC, NCOR2, SOS2
Text mining of the figure suggests these Mus musculus genes: Ptpro, Ptprg, Drosha, Adar, Xiap, Ctsa, Ctsb, Picalm, Mtor, Mcc, Apc, Ncor2, Sos2

Caption: Network of 145 candidate genes with main drug metabolism pathway genes. a Key genes (ZNRF3, RNF43, MCC, APC) in Wnt pathway and b key genes (PTEN, PIK3CA, PIK3CB, AKT1) in PI3K pathway. Figure produced by STRING11.0
Paper: Dynamic alterations of genome and transcriptome in KRAS G13D mutant CRC PDX model treated with cetuximab. Hangyu Zhang, et al. BMC Cancer. 2020;20:416. PMC7222508, F6
Pathway figure: Network of 145 candidate genes with main drug metabolism pathway genes
